Organism: Eremothecium gossypii (strain ATCC 10895 / CBS 109.51 / FGSC 9923 / NRRL Y-1056) (Yeast) (Ashbya gossypii)

Sub-pathway: L-ornithine and urea from L-arginine
Step 1 of 1: Arginase, gene CAR1 (AGR225C), UniProt Q74ZW4, EC 3.5.3.1
  L-arginine + H2O = urea + L-ornithine [RHEA:20569]
  Cofactors: Mn(2+)
  Regulation: Allosterically activated by L-arginine.
  Location: Cytoplasm
  Function: Catalyzes the hydrolysis of L-arginine into urea and L-ornithine.
  Evidence for the pathway: by similarity

Pathway: urea cycle (nitrogen metabolism) in Eremothecium gossypii (strain ATCC 10895 / CBS 109.51 / FGSC 9923 / NRRL Y-1056) (Yeast) (Ashbya gossypii).
